Pathway figure: Network structure for PI3K signaling pathway in Lung Adenocarcinoma (LUAD)
Paper: Exploring the importance of cancer pathways by meta-analysis of differential protein expression networks in three different cancers. Sinjini Sikdar, et al. Biol Direct. 2016;11:65. PMC5168844, F2
Text mining of the figure suggests these Homo sapiens genes: TSC2, BCL2L11, NFKB1, PRKCA, MAPK1, YWHAE, CDKN1B, CCNE2, MYC, CASP9
